Enzyme: N-acyl-D-glutamate deacylase
EC 3.5.1.82
Class: Hydrolases > Acting on carbon-nitrogen bonds, other than peptide bonds > In linear amides
Systematic name: N-acyl-D-glutamate amidohydrolase

Reaction
N-acyl-D-glutamate + H2O = a carboxylate + D-glutamate

Reactions in KEGG
N-Acyl-D-glutamate + H2O <=> Carboxylate + D-Glutamate (R01581)

Substrates
N-acyl-D-glutamate; H2O

Products
carboxylate; D-glutamate

Comment
The enzyme from Alcaligenes xylosoxydans subsp. xylosoxydans and Pseudomonas sp. is specific for N-acyl-D-glutamate. Requires zinc.

Orthologs
N-acyl-D-glutamate deacylase (K01461)

History
EC 3.5.1.82 created 1999

References
Wakayama M et al. Primary structure of N-acyl-D-glutamate amidohydrolase from Alcaligenes xylosoxydans subsp. xylosoxydans A-6. J Biochem 118:204-9 (1995) PMID:8537313
Wakayama M et al. Metal-characterization of N-acyl-D-glutamate amidohydrolase from Pseudomonas sp. strain 5f-1. Biosci Biotechnol Biochem 59:1489-92 (1995) PMID:7549100
Wakayama M et al. Chemical modification of histidine residue of N-acyl-D-Glutamate amidohydrolase from Pseudomonas sp. 5f-1. Biosci Biotechnol Biochem 60:650-3 (1996) PMID:8829533
